Pathway: IMP biosynthesis via de novo pathway
Organism: Polynucleobacter asymbioticus (strain DSM 18221 / CIP 109841 / QLW-P1DMWA-1) (Polynucleobacter necessarius subsp. asymbioticus)

Class: Purine metabolism

Sub-pathway: 5-formamido-1-(5-phospho-D-ribosyl)imidazole-4-carboxamide from 5-amino-1-(5-phospho-D-ribosyl)imidazole-4-carboxamide (10-formyl THF route)
Step 1 of 1: Bifunctional purine biosynthesis protein PurH, gene purH (Pnuc_1877), UniProt A4T025, EC 2.1.2.3, 3.5.4.10
  (6R)-10-formyltetrahydrofolate + 5-amino-1-(5-phospho-beta-D-ribosyl)imidazole-4-carboxamide = 5-formamido-1-(5-phospho-D-ribosyl)imidazole-4-carboxamide + (6S)-5,6,7,8-tetrahydrofolate [RHEA:22192]
  IMP + H2O = 5-formamido-1-(5-phospho-D-ribosyl)imidazole-4-carboxamide [RHEA:18445]
  Evidence for the pathway: by sequence model

Sub-pathway: IMP from 5-formamido-1-(5-phospho-D-ribosyl)imidazole-4-carboxamide
Step 1 of 1: Bifunctional purine biosynthesis protein PurH, gene purH (Pnuc_1877), UniProt A4T025, EC 2.1.2.3, 3.5.4.10
  (6R)-10-formyltetrahydrofolate + 5-amino-1-(5-phospho-beta-D-ribosyl)imidazole-4-carboxamide = 5-formamido-1-(5-phospho-D-ribosyl)imidazole-4-carboxamide + (6S)-5,6,7,8-tetrahydrofolate [RHEA:22192]
  IMP + H2O = 5-formamido-1-(5-phospho-D-ribosyl)imidazole-4-carboxamide [RHEA:18445]
  Evidence for the pathway: by sequence model
